The Filamentous Cyanobacterial Septal Pore (Septum) Family (TC 1.V.1)
============================================================

Transporter Classification Database family. Class 1: Channels/Pores; subclass 1.V: .

The Filamentous Cyanobacterial Septal Pore (C-Septum) Family

In the diazotrophic filaments of heterocyst-forming cyanobacteria, two different cell types, the CO2-fixing vegetative cells and the N2-fixing heterocysts, exchange nutrients, including some amino acids. In Anabaena sp. strain PCC 7120, the SepJ protein, composed of periplasmic and integral membrane (permease) sections, is located at the intercellular septa joining adjacent cells in the filament. The unicellular cyanobacterium Synechococcus elongatus strain PCC 7942 bears a gene, Synpcc7942_1024 (dmeA), encoding a permease homologous to the SepJ permease domain. Synechococcus strains lacking dmeA or lacking dmeA and expressing Anabaena sepJ have been constructed (Escudero et al. 2015). The Synechococcus dmeA mutant showed a 22 to 32% decrease in the uptake of aspartate, glutamate, and glutamine, a phenotype that could be partially complemented by Anabaena sepJ. Synechococcus mutants of an ATP-binding-cassette (ABC)-type transporter for polar amino acids showed >98% decreased uptake of glutamate irrespective of the presence of dmeA or Anabaena sepJ in the same strain. Thus, Synechococcus DmeA or Anabaena SepJ is needed to observe full activity of the ABC transporter. An Anabaena sepJ deletion mutant was impaired in glutamate and aspartate uptake, which also in this cyanobacterium, requires the activity of an ABC-type transporter for polar amino acids. SepJ appears therefore to generally stimulate the activity of cyanobacterial ABC-type transporters for polar amino acids. Conversely, an Anabaena mutant of three ABC-type transporters for amino acids was impaired in the intercellular transfer of 5-carboxyfluorescein, a SepJ-related property (Escudero et al. 2015).

Nitrogen fixation in these complex multicellular bacteria depends on metabolite exchange between the two cell types, with the heterocysts supplying combined-nitrogen compounds but dependent on the vegetative cells for photosynthetically produced carbon compounds. Nürnberg et al. 2015 used a fluorescent tracer to probe intercellular metabolite exchange in the filamentous heterocyst-forming cyanobacterium Anabaena sp. strain PCC 7120. They showed that esculin, a fluorescent sucrose analog, is incorporated by a sucrose import system into the cytoplasm of Anabaena cells, and the cytoplasmic esculin is rapidly and reversibly exchanged across vegetative-vegetative and vegetative-heterocyst cell junctions. This intercellular metabolic communication was lost in older heterocysts. SepJ, FraC, and FraD are proteins located at the intercellular septa and may form structures analogous to gap junctions. A ΔsepJ ΔfraC ΔfraD triple mutant showed an altered septum structure with thinner septa but a denser peptidoglycan layer. Intercellular diffusion of esculin and fluorescein derivatives was impaired in this mutant, which also showed a greatly reduced frequency of nanopores in the intercellular septal cross walls. FraC, FraD, and SepJ may be important for the formation of junctional structures that constitute the major pathway for feeding heterocysts with sucrose (Nürnberg et al. 2015). In addition, two proteins, AmiC1 and AmiC2 of Anabaena PCC7120l, which perforate the septal peptidoglycan, crating an array ofnanopores, may provide the framework for septal junction formation because they are required for intercellular communication (Bornikoel et al. 2017).

Heterocyst-forming cyanobacteria grow as chains of cells (filaments or trichomes) in which the cells exchange regulators and nutrients. Flores et al. 2018 reviewed the morphological, physiological and genetic data that have led to an understanding of intercellular communication in these organisms. Intercellular molecular exchange appears to take place by simple diffusion through proteinaceous septal junctions, which connect the adjacent cells in the filament and traverse the septal peptidoglycan through perforations known as nanopores. Proteins that are necessary to produce, and that may be components of, the septal junctions - SepJ, FraC and FraD - have been identified in the heterocyst-forming cyanobacterium Anabaena sp. strain PCC 7120 model. Additionally, several proteins that are necessary to produce a normal number of nanopores and functional septal junctions have been identified, including AmiC-type amidases, peptidoglycan-binding proteins and some membrane transporters. Septal junctions may be regulated, possibly by a gating mechanism (Flores et al. 2018).